Organism: Saccharomyces cerevisiae S288C
Location: Cytoplasmic
General function: Involved in proton-transporting ATPase activity, rotati
Specific function: Catalytic subunit of the peripheral V1 complex of vacuolar ATPase (V-ATPase). V-ATPase is responsible for acidifying a variety of intracellular compartments in eukaryotic cells

Gene Ontology:
Component: vacuolar proton-transporting V-type ATPase complex; macromolecular complex; protein complex; proton-transporting two-sector ATPase complex; proton-transporting V-type ATPase complex
Function: catalytic activity; hydrolase activity; hydrolase activity, acting on acid anhydrides; hydrolase activity, acting on acid anhydrides, catalyzing transmembrane movement of substances
Process: establishment of localization; transport; hydrogen transport; proton transport

References:
PMID 7775427, PMID 8091229, PMID 14562106

Protein: V-type proton ATPase subunit G (VMA10, YHR039C-A, UniProt P48836); also called V-ATPase subunit G, V-ATPase 13 kDa subunit, Vacuolar proton pump subunit G